(+)-premalbrancheamide (cpd38689) in ModelSEED biochemistry

formula C21H25N3O, charge 0; SMILES CC1(C)c2[nH]c3ccccc3c2C[C@@]23CN4CCC[C@]4(C[C@@H]12)C(=O)N3; InChIKey LBTZXCFDJFHPMI-DQLDELGASA-N

MetaCyc CPD-25415; ChEBI 145658

Formed in:
- 1-hydroxy-3-{[2-(1,1-dimethylallyl)-indol-3-yl]methyl}-4H,6H,7H,8H-pyrrolo[1,2-a]pyrazine <=> (+)-premalbrancheamide (rxn55235)
Consumed in:
- 2 FAD + 2 H+ + 2 Cl- + (+)-premalbrancheamide <=> 2 FADH2 + (+)-malbrancheamide (rxn55233)
- FAD + H+ + Cl- + (+)-premalbrancheamide <=> FADH2 + (+)-malbrancheamide B (rxn55236)
- FAD + H+ + Cl- + (+)-premalbrancheamide <=> FADH2 + (+)-isomalbrancheamide B (rxn55237)
- FAD + H+ + HBr + (+)-premalbrancheamide <=> FADH2 + (+)-malbrancheamide C (rxn55242)
- FAD + H+ + HBr + (+)-premalbrancheamide <=> FADH2 + (+)-isomalbrancheamide C (rxn55314)
- O2 + H+ + Cl- + FADH2 + (+)-premalbrancheamide => 2 H2O + FAD + (+)-isomalbrancheamide B (rxn58169)
- O2 + H+ + Cl- + FADH2 + (+)-premalbrancheamide => 2 H2O + FAD + (+)-malbrancheamide B (rxn58602)